DVL3 (Homo sapiens): relations recorded in Comparative Toxicogenomics Database
This database curates links between chemicals and genes. Its gene-to-gene pairs are inferred by rule, often only because both genes are linked to the same chemical, so the cited papers may not show a direct effect.

DVL3 has its expression controlled by PPARA [PMID 19710929].
DVL3 is affected by 2-methylcholine [PMID 21179406]; Arsenic [PMID 25304211]; FR900359 [PMID 37730182]; Glyphosate [PMID 31295307]; Nor-9-carboxy-delta9-THC [PMID 30521419]; Salinomycin [PMID 19682730]; aristolochic acid A [PMID 33212167]; atrazine [PMID 18585445, 25929836]; benzo[a]pyrene [PMID 27901495]; caffeine [PMID 35688186]; dicrotophos [PMID 28302478]; ethyl methanesulfonate [PMID 23649840]; methyl methanesulfonate [PMID 23649840]; niclosamide [PMID 22576131]; oxaliplatin [PMID 17762391]; ozone [PMID 35430440]; paracetamol [PMID 29067470]; perfluorohexanesulfonic acid [PMID 25812627]; perfluorononanoic acid [PMID 25812627]; perfluorooctane-1-sulfonic acid [PMID 25812627]; perfluorooctanoic acid [PMID 25812627]; pirinixic acid [PMID 19710929]; proanthocyanidin [PMID 37551626]; ribonucleotide; tert-butyl hydroperoxide [PMID 29432895].
DVL3 is affected by valproic acid [PMID 25979313, 29154799].